OptFlux repository model iAbaylyiV4: pyrimidine nucleobases salvage II
Organism: Acinetobacter baylyi ADP1
1 reaction and 1 gene.
The model file names no subsystems; reactions are grouped by the subsystem or pathway that their identifiers have in BiGG, VMH, KEGG or MetaCyc, so a group may be only a fragment of its pathway.

- cytosine + h2o → nh4+ + uracil in the cytosol. cytosine deaminase, encoded by ACIAD_RS00640 [ACIAD0137].